Compound: Ar5Cer
KEGG compound C13923
Also called: GalNAc-alpha1->4GalNAc-beta1->4GlcNAc-beta1->3Man-beta1->4Glc-beta1->1'Cer

Properties:
Formula: C55H95N4O28R

Comment:
Same as: G00849

Cross-references:
PubChem: 854167
ChEBI: 34540
